EC 6.1.1.11: serine-tRNA ligase (BRENDA) (part 3 of 4)
Reaction: ATP + L-serine + tRNASer = AMP + diphosphate + L-seryl-tRNASer

McClendon, C.L.; Vaidehi, N.; Kam, V.W.; Zhang, D.; Goddard, W.A. Fidelity of seryl-tRNA synthetase to binding of natural amino acids from HierDock first principles computations (2006), Protein Eng. Des. Sel., 19, 195-203.
Organisms: Saccharomyces cerevisiae, Thermus thermophilus
Protein: serS (P34945) [Thermus thermophilus]
Natural substrates and products: ATP + L-serine + tRNASer -> AMP + diphosphate + L-seryl-tRNASer [Saccharomyces cerevisiae, Thermus thermophilus]
Substrates and products: ATP + L-serine + tRNASer -> AMP + diphosphate + L-seryl-tRNASer (formation of a seryl adenylate intermediate, mechanism of discrimination between cognate and noncognate amino acids, quantitative computational analysis, overview) [Saccharomyces cerevisiae, Thermus thermophilus]; threonine will compete with serine for formation of the activated intermediate while alanine and glycine will not compete significantly, overview, binding of ATP or seryl adenylate leads to the stabilization of a motif 2 loop that interacts with the tRNA acceptor stem [Thermus thermophilus]; threonine will compete with serine for formation of the activated intermediate while alanineand glycine will not compete significantly, overview [Saccharomyces cerevisiae]
Cofactors: ATP [Saccharomyces cerevisiae]; ATP (binding of ATP leads to the stabilization of a motif 2 loop that interacts with the tRNA acceptor stem) [Thermus thermophilus]
Metals and ions: Mg2+ [Saccharomyces cerevisiae, Thermus thermophilus]
KM: calculated binding energies in the activated mode agrees with kinetic measurements of a covalent bond between the amino acid and ATP, quantitative computational analysis of amino acid binding, overview [Saccharomyces cerevisiae, Thermus thermophilus]
Crystal structure: crystal structure analysis for identification of the amino acid substrate discrimination mechanism [Thermus thermophilus]
Names used: SerRS [Saccharomyces cerevisiae, Thermus thermophilus]; Seryl-tRNA synthetase [Saccharomyces cerevisiae, Thermus thermophilus]

Mocibob, M.; Weygand-Durasevic, I. The proximal region of a noncatalytic eukaryotic seryl-tRNA synthetase extension is required for protein stability in vitro and in vivo (2008), Arch. Biochem. Biophys., 470, 129-138.
Organisms: Saccharomyces cerevisiae, Zea mays
Substrates and products: ATP + L-serine + tRNASer -> AMP + diphosphate + L-seryl-tRNASer [Saccharomyces cerevisiae, Zea mays]
KM: 0.00058 mM for tRNASer (wild-type, using maize tRNA) [Zea mays]; 0.00065 mM for tRNASer (mutant ScSerRSDELTAC13 (deletion of 13 C-terminal residues), using yeast tRNA) [Saccharomyces cerevisiae]; 0.00065 mM for tRNASer (mutant ZmcSerRSDELTAC12 (deletion of 12 C-terminal residues), using maize tRNA) [Zea mays]; 0.00066 mM for tRNASer (mutant ZmcSerRSDELTAC18 (deletion of 18 C-terminal residues), using maize tRNA) [Zea mays]; 0.00071 mM for tRNASer (wild-type, using yeast tRNA) [Saccharomyces cerevisiae]; 0.047 mM for L-Ser (wild-type, using yeast tRNA) [Saccharomyces cerevisiae]; 0.051 mM for L-Ser (mutant ScSerRSDELTAC13 (deletion of 13 C-terminal residues), using yeast tRNA) [Saccharomyces cerevisiae]; 0.108 mM for L-Ser (mutant ZmcSerRSDELTAC12 (deletion of 12 C-terminal residues), using maize tRNA) [Zea mays]; 0.145 mM for L-Ser (mutant ZmcSerRSDELTAC18 (deletion of 18 C-terminal residues), using maize tRNA) [Zea mays]; 0.149 mM for L-Ser (wild-type, using maize tRNA) [Zea mays]
kcat: 0.46 s-1 for L-Ser (wild-type, using yeast tRNA) [Saccharomyces cerevisiae]; 0.47 s-1 for L-Ser (mutant ScSerRSDELTAC13 (deletion of 13 C-terminal residues), using yeast tRNA) [Saccharomyces cerevisiae]; 0.54 s-1 for tRNASer (mutant ScSerRSDELTAC13 (deletion of 13 C-terminal residues), using yeast tRNA) [Saccharomyces cerevisiae]; 0.58 s-1 for tRNASer (wild-type, using yeast tRNA) [Saccharomyces cerevisiae]; 1.28 s-1 for tRNASer (mutant ZmcSerRSDELTAC12 (deletion of 12 C-terminal residues), using maize tRNA) [Zea mays]; 1.43 s-1 for tRNASer (mutant ZmcSerRSDELTAC18 (deletion of 18 C-terminal residues), using maize tRNA) [Zea mays]; 1.48 s-1 for tRNASer (wild-type, using maize tRNA) [Zea mays]; 2.8 s-1 for L-Ser (wild-type, using maize tRNA) [Zea mays]; 3.2 s-1 for L-Ser (mutant ZmcSerRSDELTAC12 (deletion of 12 C-terminal residues), using maize tRNA) [Zea mays]; 3.7 s-1 for L-Ser (mutant ZmcSerRSDELTAC18 (deletion of 18 C-terminal residues), using maize tRNA) [Zea mays]
Variants: ZmcSerRS does not bind yeast Pex21 protein. Although the yeast C-terminal SerRS extension is required for Pex21p binding, the maize counterpart with an appended yeast SerRS extension remains incapable of Pex21p binding, implying that additional regions of yeast SerRS also contribute to the interaction with the peroxin [Zea mays]; ScSerRSDELTAC13 (mutant containing a deletion of 13 C-terminal residues, mutant is readily complement a ScSerRS null allele, Km and Kcat values comparable to wild-type, T50: 44.5°C, interaction with Pex21p is lost) [Saccharomyces cerevisiae]; ScSerRSDELTAC203 (mutant containing a deletion of 20 C-terminal residues, mutant does not complement a ScSerRS null allele, T50: 44.5°C) [Saccharomyces cerevisiae]; ZmcSerRSDELTAC12 (mutant containing a deletion of 12 C-terminal residues, mutant readily complements a yeast SerRS null allele, Km and Kcat values comparable to wild-type) [Zea mays]; ZmcSerRSDELTAC18 (mutant containing a deletion of 18 C-terminal residues, mutant readily complements a yeast SerRS null allele, Km and Kcat values comparable to wild-type, T50: 31.5°C, interaction with Pex21p is lost) [Zea mays]; ZmcSerRSDELTAC26 (mutant containing a deletion of 26 C-terminal residues, mutant does not complement a yeast SerRS null allele, enzymatic activity of mutant protein is comparable to negative control. Expression of mutant protein is probably severly hindered due to intrinsic instability of the truncated protein) [Zea mays]
pH optimum: 7.5 (assay at) [Saccharomyces cerevisiae, Zea mays]
Temperature optimum: 30 °C (assay at) [Saccharomyces cerevisiae, Zea mays]
Thermal stability: ScSerRS (wild-type) T50: 31°C, ScSerRSDELTAC13 (deletion of 13 C-terminal residues) T50: 44.5°C, ScSerRSDELTAC20 (deletion of 20 C-terminal residues) T50: 44.5°. Enzyme destabilization occurs upon removal of the proximal region of the extension, rich in proline and hydrophobic amino acids, since ScSerRSDC20 displays markedly decreased thermal stability [Saccharomyces cerevisiae]; ZmcSerRS (wild-type) T50: 31°C, ZmcSerRSDELTAC18 (deletion of 18 C-terminal residues) T50: 31.5. This indicates that deletion of the major part of the extension comprising polar and charged amino acids does not affect enzyme structure and stability [Zea mays]
Cloning: expressed as a His-tagged fusion protein in Escherichia coli [Saccharomyces cerevisiae, Zea mays]
Names used: SCSerS [Saccharomyces cerevisiae]; Seryl-tRNA synthetase [Saccharomyces cerevisiae, Zea mays]; ZmSerS [Zea mays]

Bilokapic, S.; Rokov Plavec, J.; Ban, N.; Weygand-Durasevic, I. Structural flexibility of the methanogenic-type seryl-tRNA synthetase active site and its implication for specific substrate recognition (2008), FEBS J., 275, 2831-2844.
Organisms: Methanosarcina barkeri
Substrates and products: ATP + L-serine + tRNASer -> AMP + diphosphate + L-seryl-tRNASer
Inhibitors (-): alanine; cysteine; glycine; threonine
KM: 0.0021 mM for tRNASer (mutant E338A); 0.0029 mM for tRNASer (wild-type); 0.0034 mM for tRNASer (mutant R267A); 0.0061 mM for L-Ser (wild-type); 0.0063 mM for tRNASer (mutant R347A); 0.0067 mM for tRNASer (mutant G340V/G341A); 0.01113 mM for tRNASer (wild-type); 0.07028 mM for L-Ser (mutant N435A); 0.264 mM for L-Ser (mutant W396A); 0.283 mM for tRNASer (mutant N435A); 0.412 mM for tRNASer (mutant S437A); 0.509 mM for tRNASer (mutant N435A/S437A); 0.573 mM for L-Ser (mutant S437A); 0.689 mM for L-Ser (mutant N435A/S437A); 0.76 mM for tRNASer (mutant W396A); 1.191 mM for tRNASer (mutant N435A/S437A/W396A); 2.879 mM for L-Ser (mutant N435A/S437A/W396A)
kcat: 0.000000011 s-1 for tRNASer (mutant G340V/G341A); 0.00026 s-1 for tRNASer (mutant R347A); 0.032 s-1 for tRNASer (mutant R267A); 0.059 s-1 for tRNASer (mutant E338A); 0.172 s-1 for L-Ser (mutant N435A); 0.175 s-1 for tRNASer (mutant N435A/S437A/W396A); 0.239 s-1 for tRNASer (mutant W396A); 0.287 s-1 for L-Ser (mutant W396A); 0.361 s-1 for tRNASer (mutant N435A/S437A); 0.396 s-1 for tRNASer (mutant S437A); 0.435 s-1 for tRNASer (mutant N435A); 0.454 s-1 for tRNASer (wild-type); 0.473 s-1 for tRNASer (wild-type); 0.576 s-1 for L-Ser (mutant N435A/S437A); 0.729 s-1 for L-Ser (mutant S437A); 1.32 s-1 for L-Ser (mutant N435A/S437A/W396A); 2.06 s-1 for L-Ser (wild-type)
Variants: E338A (Km (mM)(tRNASer): 0.0021, kcat (1/sec) (tRNASer): 0.059); G340V/G341A (Km (mM)(tRNASer): 0.0067, kcat (1/sec) (tRNASer): 0.000000011); N435A (Km (mM) (L-Ser): 0.07028, kcat (1/sec) (L-Ser): 0.172, Km (mM)(tRNASer): 0.283, kcat (1/sec) (tRNASer): 0.435); N435A/S437A (Km (mM) (L-Ser): 0.689, kcat (1/sec) (L-Ser): 0.576, Km (mM)(tRNASer): 0.509, kcat (1/sec) (tRNASer): 0.361); N435A/S437A/W396A (Km (mM) (L-Ser): 0.2879, kcat (1/sec) (L-Ser): 1.32, Km (mM)(tRNASer): 1.191, kcat (1/sec) (tRNASer): 0.175); R267A (Km (mM)(tRNASer): 0.0034, kcat (1/sec) (tRNASer): 0.032); R347A (Km (mM)(tRNASer): 0.0063, kcat (1/sec) (tRNASer): 0.0026); S437A (Km (mM) (L-Ser): 0.573, kcat (1/sec) (L-Ser): 0.729, Km (mM)(tRNASer): 0.412, kcat (1/sec) (tRNASer): 0.396); W396A (Km (mM)(L-Ser): 0.2645, kcat (1/sec) (L-Ser): 0.287, Km (mM)(tRNASer): 0.760, kcat (1/sec) (tRNASer): 0.239)
pH optimum: 7.6 (assay at)
Temperature optimum: 37 °C (assay at)
Cloning: expressed in Escherichia coli
Names used: methanogenic-type SerRSs; mMbSerRS; Seryl-tRNA synthetase

Gundllapalli, S.; Ambrogelly, A.; Umehara, T.; Li, D.; Polycarpo, C.; Soell, D. Misacylation of pyrrolysine tRNA in vitro and in vivo (2008), FEBS Lett., 582, 3353-3358.
Organisms: Methanosarcina barkeri, Methanosarcina barkeri str. Fusaro
Protein: contains two serS genes that encode two different types of SerRSs: a bacterial-type SerRS present in most organisms, and a highly divergent SerRS only found in some methanogenic archaea [Methanosarcina barkeri]
Substrates and products: ATP + L-serine + Fusaro tRNAPyl -> AMP + diphosphate + L-seryl-Fusaro tRNAPyl (Methanosarcina barkeri Fusaro tRNApyrrolysine (tRNAPyl) can be misacylated with serine by the Methanosarcina barkeri bacterial-type seryl-tRNA synthetase in vitro and in vivo in Escherichia coli. Compared to the Methanosarcina barkeri Fusaro tRNA, the Methanosarcina barkeri MS tRNAPyl contains two base changes: a G3:U70 pair) [Methanosarcina barkeri]; ATP + L-serine + tRNAPyl -> AMP + diphosphate + L-seryl-tRNAPyl [Methanosarcina barkeri str. Fusaro]; in contrast to the bacterial-type SerRS the methanogenic SerRS shows no detectable charging of tRNApyrrolysine (tRNAPyl) [Methanosarcina barkeri]
pH optimum: 7.2 (assay at) [Methanosarcina barkeri]; 7.2 (aassay at) [Methanosarcina barkeri]
Temperature optimum: 37 °C (assay at) [Methanosarcina barkeri]
Cloning: expressed in Escherichia coli [Methanosarcina barkeri str. Fusaro]
Purification: purified by Ni-NTA chromatography and SDS gel electrophoresis [Methanosarcina barkeri str. Fusaro]
Names used: bacterial-type SerRS [Methanosarcina barkeri]; methanogenic SerRS [Methanosarcina barkeri]; SerRS (two different types: bacterial-type SerRS and highly divergent SerRS) [Methanosarcina barkeri str. Fusaro]; Seryl-tRNA synthetase [Methanosarcina barkeri, Methanosarcina barkeri str. Fusaro]

Rokov-Plavec, J.; Dulic, M.; Duchene, A.M.; Weygand-Durasevic, I. Dual targeting of organellar seryl-tRNA synthetase to maize mitochondria and chloroplasts (2008), Plant Cell Rep., 27, 1157-1168.
Organisms: Zea mays
Localisation: chloroplast (dual localization is established by the virtue of an ambiguous targeting peptid at the very N-terminus); mitochondrion (dual localization is established by the virtue of an ambiguous targeting peptid at the very N-terminus)
Variants: DELTA2-22 (in transformed protoplasts, transient expression of deletion mutant reveals GFP fluorescence throughout the cytosol, implying that the very N-terminal region is necessary for the correct targeting of SerZMo into mitochondria and chloroplasts); DELTA2-73 (transient expression of the SerZMo fusion protein with fully truncated N-terminal extension DELTA2-73 SerZMo-GFP, give diffuse GFP fluorescence throughout the cytosol and shos no association with mitochondria or chloroplasts); DELTA81-511 (mutant construct containing only the first 80 amino acids is expressed in chloroblasts and in mitochondria as shown by GFP-fusion protein)
Molecular weight: 59000 Da (SDS-PAGE)
Names used: Seryl-tRNA synthetase; SerZMo

Garg, R.P.; Qian, X.L.; Alemany, L.B.; Moran, S.; Parry, R.J. Investigations of valanimycin biosynthesis: elucidation of the role of seryl-tRNA (2008), Proc. Natl. Acad. Sci. USA, 105, 6543-6547.
Organisms: Streptomyces viridifaciens, Streptomyces viridifaciens MG456-hF10
Protein: MG456-hF10 [Streptomyces viridifaciens, Streptomyces viridifaciens MG456-hF10]
pH optimum: 7.4 (assay at) [Streptomyces viridifaciens]
Temperature optimum: 30 °C (assay at) [Streptomyces viridifaciens]
Cloning: expressed in Escherichia coli as a C-terminal Flag-tagged fusion protein [Streptomyces viridifaciens]
Application: molecular biology (the role of VlmL in valanimycin biosynthesis is to produce L-seryl-tRNA for the valanimycin biosynthetic pathway) [Streptomyces viridifaciens]
Names used: Seryl-tRNA synthetase [Streptomyces viridifaciens]; VlmL [Streptomyces viridifaciens]

Itoh, Y.; Sekine, S.I.; Kuroishi, C.; Terada, T.; Shirouzu, M.; Kuramitsu, S.; Yokoyama, S. Crystallographic and mutational studies of seryl-tRNA synthetase from the archaeon Pyrococcus horikoshii (2008), RNA Biol., 5, 169-177.
Organisms: Pyrococcus horikoshii
Protein: serS (O58441)
Substrates and products: ATP + L-serine + tRNASer -> AMP + diphosphate + L-seryl-tRNASer (SerRS efficiently aminoacylates not only Pyrococcus horikoshii tRNA(Ser) but also bacterial tRNA(Ser)s from Thermus thermophilus and Escherichia coli)
Variants: models of Pyrococcus horikoshii SerRS bound with the Thermus thermophilus and Pyrococcus horikoshii tRNA(Ser)s suggest that the helical domain of Pyrococcus horikoshii SerRS is involved in the extra arm binding. This region of SerRS has additional basic residues as compared with Thermus thermophilus SerRS, and a Trp residue specific to the archaeal/eukaryal SerRSs. Mutational analyses reveales that the basic and Trp residues are important for tRNA aminoacylation
Crystal structure: crystal structures of the SerRS from the archaeon Pyrococcus horikoshii bound with 5'-O-[N-(L-seryl)-sulfamoyl]-adenosine are solved at 2.6 A, with ATP at 2.8 A, and in the apo form at 3.0 A. SerRS recognizes the seryl and adenylate moieties in a manner similar to those of the bacterial and mitochondrial SerRSs from Thermus thermophilus and Bos taurus, respectively, but different from that of the unusual SerRS from the methanogenic archaeon Methanosarcina barkeri
Names used: SerRS; Seryl-tRNA synthetase

Zeng, Y.; Roy, H.; Patil, P.B.; Ibba, M.; Chen, S. Characterization of two seryl-tRNA synthetases in albomycin-producing Streptomyces sp. strain ATCC 700974 (2009), Antimicrob. Agents Chemother., 53, 4619-4627.
Organisms: Streptomyces sp.
Protein: serS (D0UD38), D0UD39 (serS (D0UD38): strain ATCC 700974; D0UD39: strain ATCC 700974)
Natural substrates and products: ATP + L-serine + tRNASer -> AMP + diphosphate + L-seryl-tRNASer
Cofactors: ATP
Inhibitors (-): SB-217452; serine hydroxamate
KM: 0.0086 mM for tRNASer (37°C, aminoacylation); 0.012 mM for tRNASer (30°C, aminoacylation); 0.24 mM for tRNASer (aminoacylation); 0.26 mM for L-serine (diphosphate exchange); 0.4 mM for L-serine (diphosphate exchange); 0.41 mM for tRNASer (H270G mutant, aminoacylation)
kcat: 0.057 s-1 for tRNASer (30°C, aminoacylation); 0.125 s-1 for tRNASer (37°C, aminoacylation); 0.18 s-1 for tRNASer (H270G mutant, aminoacylation); 1.37 s-1 for tRNASer (aminoacylation); 1.8 s-1 for L-serine (diphosphate exchange); 7 s-1 for L-serine (diphosphate exchange)
Variants: H270G (SerRS2 mutant)
pH optimum: 7.2 (aminoacylation assay)
Temperature optimum: 30 °C (aminoacylation assay); 37 °C (aminoacylation assay)
Cloning: into the vectors pET30a+ and pUC19; into the vectors pET30a+, pSUP and pUC19, the H270G PCR product is cloned into the vector pET15b
Purification: carried out with Ni-nitriloacetic acid spin columns
Names used: SerRS1; SerRS2; seryl-tRNA synthetase 1; seryl-tRNA synthetase 2

Eichert, A.; Fuerste, J.P.; Ulrich, A.; Betzel, C.; Erdmann, V.A.; Foerster, C. Superposition of two tRNA(Ser) acceptor stem crystal structures: Comparison of structure, ligands and hydration (2010), Biochem. Biophys. Res. Commun., 395, 291-295.
Organisms: Escherichia coli
Natural substrates and products: ATP + L-serine + tRNASer -> AMP + diphosphate + L-seryl-tRNASer
Cofactors: ATP
Metals and ions: Mg2+
Names used: seryl-tRNA-synthetase

Fukui, H.; Hanaoka, R.; Kawahara, A. Noncanonical activity of seryl-tRNA synthetase is involved in vascular development (2009), Circ. Res., 104, 1253-1259.
Organisms: Danio rerio
Protein: sars1 (Q6DRC0)
Natural substrates and products: ATP + L-serine + tRNASer -> AMP + diphosphate + L-seryl-tRNASer
Substrates and products: ATP + L-serine + tRNASer -> AMP + diphosphate + L-seryl-tRNASer
Cofactors: ATP
Function: physiological function seryl-tRNA synthetase is involved in vascular development
Variants: ko095, an embryonic lethal mutant with abnormal branching in the head and trunk blood vessels, the gene responsible for ko095 encodes seryl-tRNA synthetase with a nonsense mutation; T429A the abnormal branching of intersegmental vessels in ko095 mutant is suppressed by the introduction of either wild-type or mutant T429A seryl-tRNA synthetase, T429A lacks the enzymatic activity that catalyzes aminoacylation of transfer RNA for serine
Temperature optimum: 22 aminoacylation assay at room temperature
Cloning: into the vector pGEX6p3 for expression in Escherichia coli cells
Purification: by glutathione Sepharose beads
Names used: Seryl-tRNA synthetase
pH Optimum: 7.5 aminoacylation assay

Herzog, W.; Mueller, K.; Huisken, J.; Stainier, D.Y. Genetic evidence for a noncanonical function of seryl-tRNA synthetase in vascular development (2009), Circ. Res., 104, 1260-1266.
Organisms: Danio rerio, Homo sapiens
Natural substrates and products: ATP + L-serine + tRNASer -> AMP + diphosphate + L-seryl-tRNASer [Homo sapiens, Danio rerio]
Cofactors: ATP [Homo sapiens, Danio rerio]
Inhibitors (-): siRNA [Homo sapiens]
Function: physiological function (seryl-tRNA synthetase possesses an angiogenesis-regulating capacity) [Homo sapiens, Danio rerio]
Source tissue: embryo [Danio rerio]; HUVEC cell [Homo sapiens]
Names used: Seryl-tRNA synthetase [Homo sapiens, Danio rerio]

Lesjak, S.; Weygand-Durasevic, I. Recognition between tRNASer and archaeal seryl-tRNA synthetases monitored by suppression of bacterial amber mutations (2009), FEMS Microbiol. Lett., 294, 111-118.
Organisms: Methanosarcina barkeri
Natural substrates and products: ATP + L-serine + tRNASer -> AMP + diphosphate + L-seryl-tRNASer
Cofactors: ATP
Metals and ions: Zn2+
Variants: mC306A (active site mutant); mC306A/C461A (active site mutant); mE338A (active site mutant); mG340V/G341A (active site mutant); mR267A (active site mutant); mR347A (active site mutant); mW396A (active site mutant)
Cloning: into the vector pET15b for expression in Escherichia coli cells, and into the vector pBAD24
Names used: bMbSerRS (bacterial type); mMbSerRS (methanogenic type); SerRS; Seryl-tRNA synthetase

Bilokapic, S.; Ivic, N.; Godinic-Mikulcic, V.; Piantanida, I.; Ban, N.; Weygand-Durasevic, I. Idiosyncratic helix-turn-helix motif in Methanosarcina barkeri seryl-tRNA synthetase has a critical architectural role (2009), J. Biol. Chem., 284, 10706-10713.
Organisms: Methanosarcina barkeri
Natural substrates and products: ATP + L-serine + tRNASer -> AMP + diphosphate + L-seryl-tRNASer
Cofactors: ATP
Metals and ions: Zn2+
KM: 0.0024 mM for tRNASer (mutant K164A); 0.0026 mM for tRNASer (wild-type); 0.0042 mM for tRNASer (mutant E273A); 0.0047 mM for tRNASer (mutant E273A/D277A/K280A); 0.0146 mM for tRNASer (mutant R147A)
kcat: 0.0087 s-1 for tRNASer (mutant K164A); 0.15 s-1 for tRNASer (mutant R147A); 0.45 s-1 for tRNASer (wild-type); 0.55 s-1 for tRNASer (mutant E273A); 1.4 s-1 for tRNASer (mutant E273A/D277A/K280A)
Variants: E273A (E273A replacement in helix 9 located in the C-terminal domain); E273A/D277A/K280A (triple replacement in helix 9); K164A (K164A replacement in the linker peptide); mMbSerRS-CTD (START codon introduced at position 167, which generates the C-terminal domain); mMbSerRS-CTDDELTAHTH (START codon introduced at position 167 of mMbSerRS-DELTAHTH, generating the C-terminal domain without the helix-turn-helix motif); mMbSerRS-DELTAHTH (deleted helix-turn-helix motif); mMbSerRS-NTD (STOP codon introduced at position 164, which generates the N-terminal domain); R147A (R147A replacement in helix 4 located in the N-terminal domain)
Subunits: homodimer
Cloning: the vectors pET15b, pET20b, and pET28b are used for expression of the proteins in Escherichia coli BL21 cells, the vectors pACT2 and pAB151 are used in yeast two-hybrid analysis
Names used: methanogenic-type SerRS; mMbSerRS; SerRS; Seryl-tRNA synthetase

Jaric, J.; Bilokapic, S.; Lesjak, S.; Crnkovic, A.; Ban, N.; Weygand-Durasevic, I. Identification of amino acids in the N-terminal domain of atypical methanogenic-type Seryl-tRNA synthetase critical for tRNA recognition (2009), J. Biol. Chem., 284, 30643-30651.
Organisms: Methanosarcina barkeri
Natural substrates and products: ATP + L-serine + tRNASer -> AMP + diphosphate + L-seryl-tRNASer
Cofactors: ATP
Variants: K141A (mutated enzyme, serylation rate lowered); K79A (mutated enzyme, significant drop in the serylation rate); K87A (mutated enzyme, retains the serylation ability comparable with the wild-type enzyme); K88A (mutated enzyme, retains the serylation ability comparable with the wild-type enzyme); K90A (mutated enzyme, retains the serylation ability comparable with the wild-type enzyme); N142A (mutated enzyme, serylation rate lowered); R143A (mutated enzyme, serylation rate lowered); R38A (mutated enzyme, serylation rate lowered); R76A (mutated enzyme, serylation ability completely lost); R78A (mutated enzyme, retains the serylation ability comparable with the wild-type enzyme); R94A (mutated enzyme, significant drop in the serylation rate); Y89A (mutated enzyme, retains the serylation ability comparable with the wild-type enzyme)
pH optimum: 7 (aminoacylation assay)
Temperature optimum: 37 °C (aminoacylation assay)
Cloning: the seryl-tRNA synthetase expression vector pET15bmMbSerRs is utilized, SerRS proteins are expressed in Escherichia coli cells
Purification: by affinity chromatography on nickel-nitrilotriacetc acid-agarose and cation exchange chromatography on a Resource S column
Names used: methanogenic-type seryl-tRNA synthetase; mMbSerRS; SerRS; Seryl-tRNA synthetase

Kawahara, A.; Stainier, D.Y. Noncanonical activity of seryl-transfer RNA synthetase and vascular development (2009), Trends Cardiovasc. Med., 19, 179-182.
Organisms: Danio rerio, Homo sapiens
Natural substrates and products: ATP + L-serine + tRNASer -> AMP + diphosphate + L-seryl-tRNASer [Homo sapiens, Danio rerio]
Cofactors: ATP [Homo sapiens, Danio rerio]
Inhibitors (-): siRNA [Homo sapiens]
Function: malfunction (impairment of zygotic Sars function leads to a significant dilatation of the aortic arch vessels and aberrant branching of cranial and intersegmental vessels) [Danio rerio]
Source tissue: HUVEC cell [Homo sapiens]
Variants: DELTA_C (mutant, enzymatically inactive) [Danio rerio]; ko095 (mutant lacking aminoacylation activity) [Danio rerio]; T429A (mutant, enzymatically inactive) [Danio rerio]
Names used: Seryl-transfer RNA synthetase [Homo sapiens, Danio rerio]

Artero, J.B.; Teixeira, S.C.; Mitchell, E.P.; Kron, M.A.; Forsyth, V.T.; Haertlein, M. Crystallization and preliminary X-ray diffraction analysis of human cytosolic seryl-tRNA synthetase (2010), Acta Crystallogr. Sect. F, 66, 1521-1524.
Organisms: Homo sapiens
Natural substrates and products: ATP + L-serine + tRNASer -> AMP + diphosphate + L-seryl-tRNASer
Substrates and products: structure-function analysis, overview
Cofactors: ATP
Metals and ions: Mg2+ (required)
Function: evolution (as a consequence of an N-terminal insertion and a C-terminal extra-sequence, the binding mode of tRNASer to hsSerRS differs from that in prokaryotes)
Localisation: cytosol
Crystal structure: purified hsSerRS, sitting-drop vapour diffusion method, 0.01875 ml of protein solution containing 10 mg/ml protein in HCl, pH 7.9, 100 mM NaCl, 10 mM MgCl2, 5% glycerol, 5 mM DTT, with 0.00625 ml of reservoir solution containing 100 mM ammonium sulfate, 22% w/v PEG 3350, 5% glycerol, 200 mM sodium formate pH 7.2, supplemented with 20% v/v glycerol, and equilibration against 0.5 ml of reservoir solution, 12°C, 2 weeks, X-ray diffraction structure determination and analysis at 3.1 A resolution
Cloning: hsSerRS DNA and amino acid sequence determination, analysis, and comparisons, expression as His-tagged enzyme in Escherichia coli coli BL21 (DE3)
Purification: recombinant His-tagged hsSerRS from Escherichia coli strain BL21(DE3) by nickel affinity chromatography and gel filtration
Names used: SerRS; Seryl-tRNA synthetase

Rocha, R.; Barbosa Pereira, P.J.; Santos, M.A.; Macedo-Ribeiro, S. Purification, crystallization and preliminary X-ray diffraction analysis of the seryl-tRNA synthetase from Candida albicans (2011), Acta Crystallogr. Sect. F, 67, 153-156.
Organisms: Candida albicans
Protein: SES1 (Q9HGT6) (two isozymes through poylmorphism at position 197, L197S)
Localisation: cytoplasm
Subunits: dimer (three-dimensional structure analysis, overview)
Crystal structure: purified isozymes, sitting-drop vapour-diffusion method, 8-14 mg/ml protein in 50 mM Na HEPES, pH 7.6, 150 mM KCl, 10 mM MgCl2, and 8% v/v glycerol, is mixed with reservoir solution containing 100 mM Na MES pH 5.6-5.8, 3.2-3.4 M ammonium sulfate and 0-2% v/v glycerol, equilibration against 0.5 ml of reservoir solution. Binary complexes SerRS-SerSA and SerRS-ATP, SerRS_Ser197 with 15 mM 5'-O-[N-(l-seryl)sulfamoyl]adenosine or 10 mM ATP, are mixed with 100 mM Na MES pH 5.8-6.2, 3.3-3.4 M ammonium sulfate and 0-5% v/v glycerol as precipitant solution, 2-3 days, X-ray diffraction structure determination and analysis at 2.0 A resolution, molecular replacement for analysis of crystal structures of unliganded SerRS and of its complexes with ATP and with a seryl-adenylate analogue
Cloning: large-scale expression of His-tagged isozymes in Escherichia coli strain BL21 (DE3)
Purification: recombinant His-tagged isozymes from Escherichia coli strain BL21 (DE3) by nickel affinity and anion exchange chromatography, followed by ultrafiltration and gel filtration
Names used: SerRS; Seryl-tRNA synthetase

Lesjak, S.; Boko, D.; Weygand-Durasevic, I. Seryl-tRNA synthetases from methanogenic archaea: suppression of bacterial amber mutation and heterologous toxicity (2010), Food Technol. Biotechnol., 48, 512-518.
Organisms: Methanocaldococcus jannaschii, Methanococcus maripaludis
Natural substrates and products: ATP + L-serine + tRNASer -> AMP + diphosphate + L-seryl-tRNASer [Methanocaldococcus jannaschii, Methanococcus maripaludis]
Cofactors: ATP [Methanocaldococcus jannaschii, Methanococcus maripaludis]
Metals and ions: Mg2+ (required) [Methanocaldococcus jannaschii, Methanococcus maripaludis]; Zn2+ (catalytic zinc ion in the active site) [Methanocaldococcus jannaschii, Methanococcus maripaludis]
Function: evolution (although SerRSs from methanogenic archaea recognize tRNAsSer from all three domains of life in vitro, the toxicity presumably precludes the complementation of endogenous SerRS function in both, Escherichia coli and Saccharomyces cerevisiae) [Methanocaldococcus jannaschii, Methanococcus maripaludis]; expression of methanogenic-type SerRSs is toxic for Escherichia coli cells [Methanocaldococcus jannaschii, Methanococcus maripaludis]
Variants: C315A (site-directed mutagenesis) [Methanococcus maripaludis]
Subunits: the enzyme has a idiosyncratic N-terminal domain, structure analysis, overview [Methanocaldococcus jannaschii, Methanococcus maripaludis]
pH optimum: 7.5 (assay at) [Methanocaldococcus jannaschii, Methanococcus maripaludis]
Temperature optimum: 30 °C (assay at) [Methanocaldococcus jannaschii, Methanococcus maripaludis]
Cloning: expression of the archaeal SerRS in Escherichia coli, wild-type strain KL229 and derivatives, and Saccharomyces cerevisiae. Although SerRSs from methanogenic archaea recognize tRNAsSer from all three domains of life in vitro, the toxicity presumably precludes the complementation of endogenous SerRS function in both, Escherichia coli and Saccharomyces cerevisiae. But coexpression of methanogenic-type SerRS with its cognate tRNA leads to complementation suppressing the bacterial amber mutation [Methanocaldococcus jannaschii]; expression of wild type or mutant C315A archaeal SerRS in Escherichia coli, wild-type strain KL229 and derivatives, and Saccharomyces cerevisiae. Although SerRSs from methanogenic archaea recognize tRNAsSer from all three domains of life in vitro, the toxicity presumably precludes the complementation of endogenous SerRS function in both, Escherichia coli and Saccharomyces cerevisiae. But coexpression of methanogenic-type SerRS with its cognate tRNA leads to complementation suppressing the bacterial amber mutation [Methanococcus maripaludis]
Names used: SerRS [Methanocaldococcus jannaschii, Methanococcus maripaludis]; Seryl-tRNA synthetase [Methanocaldococcus jannaschii, Methanococcus maripaludis]

Godinic-Mikulcic, V.; Jaric, J.; Hausmann, C.D.; Ibba, M.; Weygand-Durasevic, I. An archaeal tRNA-synthetase complex that enhances aminoacylation under extreme conditions (2011), J. Biol. Chem., 286, 3396-3404.
Organisms: Methanothermobacter thermautotrophicus
Natural substrates and products: ATP + L-serine + tRNASer -> AMP + diphosphate + L-seryl-tRNASer; seryl-tRNA synthetase, MtSerRS, directly and stably interacts with arginyl-tRNA synthetase, MtArgRS, EC 6.1.1.19, two-hybrid system and surface plasmon resonance analysis, overview. The MtSerRS-MtArgRS complex also contains tRNAArg, consistent with the existence of a stable ribonucleoprotein complex active in aminoacylation. Deletion of the HTH motif, which contributes to the stability of SerRS dimers, significantly weakens the interaction between the two synthetases. Stimulation by MtArgRS peaks at 65°C
Cofactors: ATP
Metals and ions: Mg2+ (required)
KM: addition of MtArgRS to MtSerRS leads to an almost 4fold increase in the catalytic efficiency of serine attachment to tRNA, also under conditions of elevated temperature and osmolarity, but has no effect on the activity of MtArgRS, steady-state kinetic analyses, overview; 0.002 mM for tRNASer (pH 7.5, 50°C, recombinant MtSerRS in presence of recombinant MtArgRS); 0.00561 mM for tRNASer (pH 7.5, 50°C, recombinant MtSerRS)
kcat: 0.0073 s-1 for tRNASer (pH 7.5, 50°C, recombinant MtSerRS); 0.1 s-1 for tRNASer (pH 7.5, 50°C, recombinant MtSerRS in presence of recombinant MtArgRS)
pH optimum: 7.5 (assay at)
Temperature optimum: 50 °C (assay at)
Cloning: co-expression of MtSerRS with arginyl-tRNA synthetase, MtArgRS, EC 6.1.1.19, from in the Saccharomyces cerevisiae two-hybrid system using yeast strain MaV203
Purification: GST-MtArgRS shows the ability to co-purify with His-tagged MtSerRS by nickel affinity chromatography, co-elution of the two enzymes during gel filtration
Names used: mtSerRS; SerRS; Seryl-tRNA synthetase